Text mining of the figure suggests these Homo sapiens genes: NDUFAB1, CPAT1, CTAA1, LNPEP, SERPINB6, HACD1, CAP1, SORBS1, BRD4, CAP2, TRA-TGC7-1, PUM3

Caption: Crosstalk of NRPSs with other pathways. (A) Precursor-based crosstalk involves the direct incorporation of building blocks that are biosynthesized by other pathways. (B) Core enzyme-based crosstalk can be subdivided into covalent (1, 2, 3) and non-covalent interactions (4, 5, 6). KS: Ketosynthase; AT: Acyltransferase; ACP: Acyl carrier protein; C: Condensation domain; A: Adenylation domain; P: Peptidyl carrier protein.
Paper: Complex peptide natural products: Biosynthetic principles, challenges and opportunities for pathway engineering. Sebastian L. Wenski, et al. Synth Syst Biotechnol. 2022 Mar;7(1):631-647. PMC8842026, F4
Pathway figure: Complex peptide natural products: Biosynthetic principles, challenges and opportunities for pathway engineering
